DCAF12: innate immunity interactions
Curated in InnateDB. Organism: Homo sapiens.

- CUL4A physically associates with DCAF12 (WDR40A) (physical association). anti tag coimmunoprecipitation, epithelial cell, embryonic kidney cell line, PMID 21145461